DCLK2 (Homo sapiens): relations recorded in Comparative Toxicogenomics Database
Gene-to-gene relations here were derived automatically, often by joining two papers through a shared chemical. They need not mean that one gene acts on the other.

DCLK2 has its expression controlled by NOG [PMID 27188386].
DCLK2 is affected by (-)-epigallocatechin 3-gallate [PMID 22079256]; Arsenic [PMID 25304211]; CGP 52608 [PMID 28238834]; S-(1,2-dichlorovinyl)-L-cysteine [PMID 35811015]; all-trans-retinoic acid [PMID 23830798]; benzo[a]pyrene [PMID 27901495]; benzo[e]pyrene [PMID 30157460]; bisphenol A [PMID 25181051, 27685785, 29275510, 31601247, 32156529, 33296240]; butanal [PMID 26079696]; cisplatin [PMID 27392435]; cyclosporin A [PMID 27989131]; dorsomorphin [PMID 27188386]; entinostat [PMID 26272509, 27188386]; ethylparaben [PMID 37690743]; lipopolysaccharide [PMID 35811015]; mercury dibromide [PMID 26272509, 27188386]; methapyrilene [PMID 30157460]; methylarsonous acid [PMID 24625837]; methylmercury chloride [PMID 28001369]; nickel sulfate [PMID 22714537]; panobinostat [PMID 26272509, 27188386]; pentanal [PMID 26079696]; phenylmercury acetate [PMID 27188386]; potassium chromate [PMID 22079256]; sodium arsenite [PMID 34032870].
DCLK2 is affected by sunitinib [PMID 31533062]; trichostatin A [PMID 24935251]; valproic acid [PMID 26272509, 27188386, 29154799].
DCLK2 is in a complex with RORA.